Prenatal inflammation as a link between placental expression signature of tryptophan metabolism and preterm birth
Prenatal inflammation as a link between placental expression signature of tryptophan metabolism and preterm birth. Rona Karahoda, et al. Hum Mol Genet. 2021 Nov 15;30(22):2053-2067. PMC8561419, F3

Principal component analysis (PCA) biplots visualizing placental tryptophan pathway gene expression in preterm delivery placentas. (A) Positions of individual and subgroups of placentas in the first, second and third dimensions (accounting for 37.2, 20.5 and 10.9% of explained variance, respectively) in biplots [MIAC (colonization), MIAC and IAI (intra-amniotic infection), IAI (sterile IAI), and none (neither MIAC nor IAI)] and vectors of expression of indicated genes (black arrows). (B) Positions of placentas associated with indicated HCA grades [fetal (fetal inflammatory response), maternal (maternal inflammatory response) or none (absence of HCA)] in the first, second and third dimensions (accounting for 40.7, 17.2 and 11.1% of explained variance, respectively) in biplots and vectors of expression of indicated genes variables (black arrows). A 95% confidence ellipse was drawn around the barycenter for each group. The gene expression data were log2 transformed prior to analysis.

Automatic matches of the figure's words to Homo sapiens gene names (unchecked): KYNU, PTS, MADD
